oleacein
organism not stated, Comparative Toxicogenomics Database, MeSH C578055

Oleacein results in decreased activity of protein:
- KDM6A, NNMT (PMID 31150784)
